ceramide phosphoethanolamine synthase
EC 2.7.8.48
Class: Transferases > Transferring phosphorus-containing groups > Transferases for other substituted phosphate groups
Systematic name: CDP-ethanolamine:ceramide phosphoethanolaminyltransferase
Also called: CPE synthase; Cpes (gene name); SGMS1 (gene name); SGMS2 (gene name); SAMD8 (gene name)

[Reaction]
- (1) CDP-ethanolamine + a ceramide = a ceramide phosphorylethanolamine + CMP
- (2) a phosphatidylethanolamine + a ceramide = a ceramide phosphorylethanolamine + a 1,2-diacyl-sn-glycerol

[Reactions in KEGG]
- CDP-ethanolamine + N-Acylsphingosine <=> CMP + Ceramide phosphoethanolamine (R01503)
- Phosphatidylethanolamine + N-Acylsphingosine <=> Ceramide phosphoethanolamine + 1,2-Diacyl-sn-glycerol (R13541)

[Substrates]
- CDP-ethanolamine; ceramide; phosphatidylethanolamine

[Products]
- ceramide phosphorylethanolamine; CMP; 1,2-diacyl-sn-glycerol

[Pathways]
- Sphingolipid metabolism (map00600)

[Comment]
- The enzyme from invertebrates, best studied from the fly Drosophila melanogaster, is common in arthropods, worms, bees, spiders, and scorpions, and has also been reported in deep-sea mussels and some sea snails, as well as protozoans and oomycetes. Its product, ceramide phosphoethanolamine, is the main sphingolipid in cell membranes of arthropods, such as Drosophila and Musca. The invertebrate enzyme requires a Mn(II) cofactor. In mammals the activity has been shown to be catalysed by members of the EC 2.7.8.27, sphingomyelin synthase, family, such as SGMS1, SGMS2, and SAMD8.

[Orthologs]
- ceramide phosphoethanolamine synthase (CPES, K26283)
- sphingomyelin synthase / ceramide phosphoethanolamine synthase / phosphatidylethanolamine phospholipase C (SGMS, K04714): human SGMS2, SGMS1
- ceramide phosphoethanolamine synthase / phosphatidylethanolamine phospholipase C (SAMD8, K22697): human SAMD8

[History]
- EC 2.7.8.48 created 2022, modified 2025

[References]
- Vacaru AM et al. Sphingomyelin synthase-related protein SMSr controls ceramide homeostasis in the ER. J Cell Biol 185:1013-27 (2009) PMID:19506037
- Ternes P et al. Sphingomyelin synthase SMS2 displays dual activity as ceramide phosphoethanolamine synthase. J Lipid Res 50:2270-7 (2009) PMID:19454763
- Vacaru AM et al. Ceramide phosphoethanolamine biosynthesis in Drosophila is mediated by a unique ethanolamine phosphotransferase in the Golgi lumen. J Biol Chem 288:11520-30 (2013) PMID:23449981
- Kol M et al. Switching head group selectivity in mammalian sphingolipid biosynthesis by active-site-engineering of sphingomyelin synthases. J Lipid Res 58:962-973 (2017) PMID:28336574
- Suzuki R et al. Human sphingomyelin synthase 1 generates diacylglycerol in the presence and absence of ceramide via multiple enzymatic activities. FEBS Lett 597:2672-2686 (2023) PMID:37715942
